Causal activity model. Organism: Mus musculus.

1. activity of Mdga1 [mutant phenotype: PMID 31812551]
   is causally upstream of or within step 2 (prepulse inhibition) [mutant phenotype: PMID 31812551]
2. prepulse inhibition
   occurs in: corpus striatum [PMID 31812551]
3. activity of Mdga1 [mutant phenotype: PMID 31812551]
   is causally upstream of or within step 4 (prepulse inhibition) [mutant phenotype: PMID 31812551]
4. prepulse inhibition
   occurs in: hippocampus [PMID 31812551]
5. activity of Mdga1 [mutant phenotype: PMID 31812551]
   is causally upstream of or within step 6 (prepulse inhibition) [mutant phenotype: PMID 31812551]
6. prepulse inhibition
   occurs in: frontal cortex [PMID 31812551]
7. activity of Mdga1 [mutant phenotype: PMID 31812551]
   is causally upstream of or within step 8 (serotonin metabolic process) [mutant phenotype: PMID 31812551]
8. serotonin metabolic process
   occurs in: frontal cortex [PMID 31812551]
9. activity of Mdga1 [mutant phenotype: PMID 31812551]
   is causally upstream of or within dopamine metabolic process [mutant phenotype: PMID 31812551]

Gene products: Mdga1

Model: Mdga1 mouse PMID:31812551